PIK3R2 (Homo sapiens): relations recorded in Comparative Toxicogenomics Database

PIK3R2 is affected by (-)-demecolcine [PMID 23649840]; 17beta-estradiol [PMID 16705744, 23373633]; 2,2',4,4'-Tetrabromodiphenyl ether [PMID 31675489]; 2,4,6-tribromophenol [PMID 31675489]; 2,4-dibromophenyl 2,4,6-tribromophenyl ether [PMID 31675489]; 3,3',5,5'-tetrabromobisphenol A [PMID 31675489]; 4-hydroxynon-2-enal [PMID 12419474]; Aflatoxin B2 alpha [PMID 30157460]; Arsenic Trioxide [PMID 20458559]; N(alpha)-methyl-L-tryptophan [PMID 31054353]; Nor-9-carboxy-delta9-THC [PMID 30521419]; Resveratrol [PMID 23557933]; Vincristine [PMID 23649840]; acrolein [PMID 32699268]; acrylamide [PMID 32763439]; aflatoxin B1 [PMID 30157460]; alpha-pinene [PMID 32699268]; antimonite [PMID 32076005]; benzo[a]pyrene [PMID 21873647]; bisphenol A [PMID 31601247, 31675489]; cadmium dichloride [PMID 33129824, 33453195]; cannabidiol [PMID 32992648]; carbamazepine [PMID 24752500]; chloropicrin [PMID 26352163]; cisplatin [PMID 27392435].
PIK3R2 is affected by cobalt dichloride [PMID 22941251]; cyclosporin A [PMID 25562108]; diazinon [PMID 22964155]; diclofenac [PMID 24752500]; dicrotophos [PMID 28302478]; dioxygen [PMID 32992648]; doxorubicin [PMID 37062353]; endosulfan [PMID 31464424, 32044604]; genistein [PMID 16705744]; hydrogen peroxide [PMID 12419474]; ivermectin [PMID 32959892]; methylarsonous acid [PMID 20886546]; oxaliplatin [PMID 17762391]; ozone [PMID 32699268, 32992648]; paracetamol [PMID 29067470]; potassium dichromate [PMID 23718831]; sodium arsenite [PMID 12760830, 20816728]; temozolomide [PMID 31758290]; tert-butyl hydroperoxide [PMID 12419474]; valproic acid [PMID 23179753, 29154799]; volatile organic compound [PMID 32699268].